Genes of the candidate proteins are depicted as larger inner circles, while genes identified through the GeneMANIA extension are shown as smaller outer circles
Proteome-wide mendelian randomization reveals circulating proteins causally associated with childhood body mass index. Raphael Avocegamou, et al. Sci Rep. 2026;16(NA). PMC12808636, F4

The genes of the candidate proteins are depicted as larger inner circles, while genes identified through the GeneMANIA extension are shown as smaller outer circles. Interaction types are color-coded: red lines indicate Physical interactions, purple lines denote Co-expression, green lines represent Genetic Interactions, and blue lines signify Pathway involvement. Node sizes, shown in dark gray, reflect the weights of these genes, with larger nodes indicating higher weights

Candidate Homo sapiens genes, from OCR of the figure and alias matching: CCND3, ENG, TGFB3, TGFBR1, TGFBR2, EPB41L3, GSK3B, CRTAM, FABP3, TGFBR3, CADM3, CADM1, RBP4, FABP4, PPARG, BMP7, CD36, CNBP, LIPE
